# leader peptidase (prepilin peptidase) / N-methyltransferase
KEGG ortholog K02654
Symbol: pilD, pppA
EC: 3.4.23.43, 2.1.1.-

Functional classification:
KEGG Orthology (KO) > Brite Hierarchies > Protein families: metabolism > Peptidases and inhibitors
KEGG Orthology (KO) > Brite Hierarchies > Protein families: signaling and cellular processes > Secretion system
KEGG Orthology (KO) > Brite Hierarchies > Protein families: signaling and cellular processes > Bacterial motility proteins
Enzymes > 3. Hydrolases > 3.4  Acting on peptide bonds (peptidases) > 3.4.23  Aspartic endopeptidases > 3.4.23.43  prepilin peptidase
Peptidases and inhibitors > Aspartic peptidases > Family A24: type IV prepilin peptidase family
Secretion system > Type II secretion system > General secretion pathway protein
Secretion system > Type II secretion system > Pilin secretion/fimbrial assembly protein
Secretion system > Type II secretion system > Type IVa pilus homolog protein
Bacterial motility proteins > Pilus system > Pilus assembly proteins

Genes in model organisms:
Escherichia coli K-12 MG1655: pppA
Pseudomonas aeruginosa PAO1: pilD
Synechocystis sp. PCC 6803: hofD

Cross-references:
COG: COG1989
TC: 1.A.54.5.3 1.A.54.5.4 3.A.15.2

References:
Francetic O et al. A second prepilin peptidase gene in Escherichia coli K-12. Mol Microbiol 27:763-75 (1998) PMID:9515702
